Enzyme: oleoyl-[acyl-carrier-protein] hydrolase
EC 3.1.2.14
Class: Hydrolases > Acting on ester bonds > Thioester hydrolases
Systematic name: oleoyl-[acyl-carrier protein] hydrolase
Also called: acyl-[acyl-carrier-protein] hydrolase; acyl-ACP-hydrolase; acyl-acyl carrier protein hydrolase; oleoyl-ACP thioesterase; oleoyl-acyl carrier protein thioesterase; oleoyl-[acyl-carrier-protein] hydrolase

Reaction:
* an oleoyl-[acyl-carrier protein] + H2O = an [acyl-carrier protein] + oleate

Reactions in KEGG:
* Hexadecanoyl-[acp] + H2O <=> Acyl-carrier protein + Hexadecanoic acid (R01706)
* Dodecanoyl-[acyl-carrier protein] + H2O <=> Acyl-carrier protein + Dodecanoic acid (R04014)
* Tetradecanoyl-[acp] + H2O <=> Acyl-carrier protein + Tetradecanoic acid (R08159)
* Hexadecenoyl-[acyl-carrier protein] + H2O <=> Acyl-carrier protein + (9Z)-Hexadecenoic acid (R08162)
* Octadecanoyl-[acyl-carrier protein] + H2O <=> Acyl-carrier protein + Octadecanoic acid (R08163)
* Long-chain acyl-[acyl-carrier protein] + H2O <=> Acyl-carrier protein + Long-chain fatty acid (R12329)
* Oleoyl-[acyl-carrier protein] + H2O <=> Acyl-carrier protein + (9Z)-Octadecenoic acid (R02814)

Substrates:
* oleoyl-[acyl-carrier protein]; H2O

Products:
* [acyl-carrier protein]; oleate

Pathways:
* Fatty acid biosynthesis (map00061)
* Metabolic pathways (map01100)

Comment:
* Acts on acyl-carrier-protein thioesters of fatty acids from C12 to C18, but the derivative of oleic acid is hydrolysed much more rapidly than any other compound tested.

Orthologs:
* fatty acyl-ACP thioesterase A (FATA, K10782): Arabidopsis FaTA, AT4G13050
* fatty acyl-ACP thioesterase B (FATB, K10781): Arabidopsis FATB

History:
* EC 3.1.2.14 created 1984

References:
* Ohlrogge JB et al. Fat metabolism in higher plants. Characterization of plant acyl-ACP and acyl-CoA hydrolases. Arch Biochem Biophys 189:382-91 (1978) PMID:30409
* Shine WE et al. Fat metabolism in higher plants. The function of acyl thioesterases in the metabolism of acyl-coenzymes A and acyl-acyl carrier proteins. Arch Biochem Biophys 172:110-6 (1976) PMID:3134
